Organism: Rhodopseudomonas palustris (strain BisB18)

Member: 3-deoxy-manno-octulosonate cytidylyltransferase, gene kdsB (RPC_3731), UniProt Q210C0, EC 2.7.7.38
  3-deoxy-alpha-D-manno-oct-2-ulosonate + CTP = CMP-3-deoxy-beta-D-manno-octulosonate + diphosphate [RHEA:23448]
  Location: Cytoplasm
  Evidence for the pathway: by sequence model

Pathway: lipopolysaccharide biosynthesis (bacterial outer membrane biogenesis) in Rhodopseudomonas palustris (strain BisB18).
